Automatic matches of the figure's words to Homo sapiens gene names (unchecked): CD8A, CD8B, ABCB9, TAP1, TAP2

Caption: Major histocompatibility complex (MHC) class I antigen presentation pathway for peptides recognized by CD8+ cytotoxic T cells.
Paper: Machine Learning for Cancer Immunotherapies Based on Epitope Recognition by T Cell Receptors. Anja Mösch, et al. Front Genet. 2019;10:1141. PMC6878726, F1
Pathway figure: Major histocompatibility complex (MHC) class I antigen presentation pathway for peptides recognized by CD8+ cytotoxic T cells
